EC 7.2.2.9: P-type Cu2+ transporter (BRENDA) (part 3 of 5)
Variants in Homo sapiens: Y44W (site-directed mutagenesis, the mutant is partially copper-responsive) [Braiterman 2009]; apical/subapical MNK distribution of the MNK L1487-1488A mutant [Veldhuis 2009a]; mutations of the first five N-terminal copper-binding sites of ATP7B do not inhibit the cisplatin-induced phosphorylation of ATP7B. In contrast, the deletion of the first four copper-binding sites abolishes the effect of cisplatin on the ATP7B activity [Leonhardt 2009]; transgenic C57BL/6J mice overexpressing the human ATP7A from the chicken beta-actin composite promoter CAG causes disturbances in Cu homeostasis, with depletion of Cu in some tissues, especially the heart. Cu exposure results in partial restoration of heart Cu concentrations in male transgenic mice. Despite the extended period of Cu exposure, Cu concentrations in the liver remain relatively unaffected, with a significant increase in male nontransgenic mice. In transgenic mice, expression levels of ATP7A and other Cu homeostasis proteins, as well as intracellular localization of ATP7A in various tissues are not significantly affected by Cu exposure [Ke 2008]; P1386S (naturally occuring mutation, a transition mutation of c.4156C>T in exon 22) [Kennerson 2010]; T994I (naturally occuring mutation, a transition mutation of c.2981C>T in exon 15) [Kennerson 2010]; G853R (the mutation occurring in the A-domain of ATP7A affects the network of communication with the other domains of the enzyme) [Banci 2009]; G860V (the mutation occurring in the A-domain of ATP7A destabilizes the fold of the domain) [Banci 2009]; L873R (the mutation occurring in the A-domain of ATP7A affects the network of communication within the domain) [Banci 2009]; D1267V (naturally occuring mutation in the ATP-binding loop of ATP7B, deleterious mutation, unable to grow under iron limitation) [Luoma 2010]; E1173G (naturally occuring mutation in the ATP-binding loop of ATP7B, temperature-sensitive mutant, unable to complement the enzyme-deficient yeast mutant at 37°C, but complement the enzyme-deficient yeast mutant at 30°C) [Luoma 2010]; G1000R (naturally occuring mutation in the ATP-binding loop of ATP7B, deleterious mutation, unable to grow under iron limitation) [Luoma 2010]; G1101R (naturally occuring mutation in the ATP-binding loop of ATP7B, deleterious mutation, unable to grow under iron limitation) [Luoma 2010]; G1176E (naturally occuring mutation in the ATP-binding loop of ATP7B, intermediate mutant, unable to grow at 37°C without addition of copper or iron) [Luoma 2010]
Variants in Homo sapiens: G1287S (naturally occuring mutation in the ATP-binding loop of ATP7B, intermediate mutant, unable to grow under iron limitation) [Luoma 2010]; I1102T (naturally occuring mutation in the ATP-binding loop of ATP7B, deleterious mutation, unable to grow under iron limitation) [Luoma 2010]; I1148T (naturally occuring mutation in the ATP-binding loop of ATP7B, mild mutation, unable to grow under iron limitation) [Luoma 2010]; L1043P (naturally occuring mutation in the ATP-binding loop of ATP7B, deleterious mutation, unable to grow under iron limitation) [Luoma 2010]; functional analysis of mutations in the ATP loop of the Wilson disease copper transporter, ATP7B [Luoma 2010]; R1228T (naturally occuring mutation in the ATP-binding loop of ATP7B, the mutant behaves similar to the wild-type enzyme, complements the enzyme-deficient yeast mutant) [Luoma 2010]; T991M (naturally occuring mutation in the ATP-binding loop of ATP7B, mild mutation) [Luoma 2010]; V1239G (naturally occuring mutation in the ATP-binding loop of ATP7B, deleterious mutation, unable to grow under iron limitation) [Luoma 2010]; S1432A (site-directed mutagenesis of a constitutively phosphorylated site, mutation leads to mislocation of the enzyme in presence of Cu2+) [Veldhuis 2009b]; S1469A (site-directed mutagenesis of a copper-responsive phosphorylation site, mutation leads to mislocation of the enzyme in presence of Cu2+) [Veldhuis 2009b]; C983A/C985A (site-directed mutagenesis of CXC copper binding motif in the transmembrane copper site TM6, absence of alkali labile phosphoenzyme formation) [Pilankatta 2009]; D1027N (site-directed mutagenesis of the P domain, absence of alkali labile phosphoenzyme formation) [Pilankatta 2009]; mutations of copper-coordinating Cys to Ala in any metal-binding domains 2, 3, 4, or 6 change the N-ATP7B conformation and have distinct functional consequences, overview. The Cys-to-Ser mutation in MBD2 preserves the conformation and reduced state of N-ATP7B [LeShane 2010]; C1375S (the mutant exhibits trafficking behavior similar to that observed for the wild type enzyme) [Braiterman 2011]; L1373P (the mutant exhibits abnormal trafficking behavior, the half-life of the mutant protein is significantly shorter than that of the wild type enzyme) [Braiterman 2011]; L1373R (the mutant exhibits abnormal trafficking behavior, the half-life of the mutant protein is significantly shorter than that of the wild type enzyme) [Braiterman 2011]; P1379 (the mutant exhibits trafficking behavior similar to that observed for the wild type enzyme) [Braiterman 2011]
Variants in Homo sapiens: T1434M (the mutant exhibits trafficking behavior similar to that observed for the wild type enzyme) [Braiterman 2011]; X1466R (the mutant exhibits trafficking behavior similar to that observed for the wild type enzyme) [Braiterman 2011]; E1064A (the mutation abolishes ATP binding to the N-domain. In the cell, neither the stability nor targeting of mutant E1064A to the trans-Golgi network differs significantly from the wild type enzyme) [Dmitriev 2011]; H1069Q (thermolabile mutant with impaired ATP binding. The mutation greatly destabilizes protein both in vitro and in cells) [Dmitriev 2011]; M672G/M674A/H676A/H677G/H682A/H683G (the mutant shows decreased affinity for copper. The mutations within the His/Met-rich segment Met672-Pro707 (HM-loop) do not prevent the ability of the enzyme to form a phosphorylated intermediate during ATP hydrolysis but inhibit subsequent dephosphorylation, a step associated with copper release) [Barry 2011]; M687A/M692A (the mutant shows decreased affinity for copper. The mutations within the His/Met-rich segment Met672-Pro707 (HM-loop) do not prevent the ability of the enzyme to form a phosphorylated intermediate during ATP hydrolysis but inhibit subsequent dephosphorylation, a step associated with copper release) [Barry 2011]
Subunits in Homo sapiens: the amino-terminal domain of the enzyme contains six repeats of the copper binding motif GMTCXXC [DiDonato 2000]; ATP7B from HEK-293 and Hep-G2 cells have different electrophoretic properties, ATP7B in Hep-G2 and HEK-293 cells differ in size, but not in post-translational modifications [Barnes 2009]; x * 97000, splicing variant in cytosol and plasma membrane, SDS-PAGE, x * 64000, splicing variant in nucleus, SDS-PAGE [Collins 2009]; solution structures of the A-domain of ATP7A and ATP7B, solved by heteronuclear NMR spectroscopy, and dynamics of the A-domain of ATP7A, structure modeling, overview. The catalytically important TGE loop protrudes from the structure ready for interaction with the phosphorilated site in the ATP-binding domain [Banci 2009]; solution structure of the ATPbinding loop of ATP7B, and predictive model of the transduction domain, ATP loop, and associated transmembrane domains, overview [Luoma 2010]; peptide mapping and identification of putative Cu-responsive peptides, overview [Veldhuis 2009b]; x * 180000, ATP7A, SDS-PAGE, x * 165000, ATP7B, SDS-PAGE [La Fontaine 2010]; analysis of the solution NMR structures of the N-domain of ATP7A in the ATP-free and ATP-bound forms, The structures consist of a twisted antiparallel six-stranded beta-sheet flanked by two pairs of alpha-helices, overview. Structure comparisons to Archeoglobus fulgidus CopA, overview [Banci 2010]; small changes in individual sites, induced by copper binding or mutation, result in stabilization of distinct conformations of the entire N-ATP7B and altered exposure of sites for interactions with regulatory proteins. Structure modeling and molecular dynamics simulations, hydrogen bonding may play a role in the N-ATP7B folding and redox state, overview [LeShane 2010]; x * 195000, GST-tagged enzyme, SDS-PAGE [Braiterman 2011]
Molecular weight in Homo sapiens: 64000 Da (x * 97000, splicing variant in cytosol and plasma membrane, SDS-PAGE, x * 64000, splicing variant in nucleus, SDS-PAGE) [Collins 2009]; 97000 Da (x * 97000, splicing variant in cytosol and plasma membrane, SDS-PAGE, x * 64000, splicing variant in nucleus, SDS-PAGE) [Collins 2009]; 165000 Da (x * 180000, ATP7A, SDS-PAGE, x * 165000, ATP7B, SDS-PAGE) [La Fontaine 2010]; 180000 Da (x * 180000, ATP7A, SDS-PAGE, x * 165000, ATP7B, SDS-PAGE) [La Fontaine 2010]; 165000 Da [LeShane 2010]; 195000 Da (x * 195000, GST-tagged enzyme, SDS-PAGE) [Braiterman 2011]
pH optimum in Homo sapiens: 6.9 (transport assay at) [Safaei 2008]; 5 (assay at) [Ahmed 2009]; 7.4 (assay at) [Leonhardt 2009]; 7.4 (copper transport assay at) [Barnes 2009]; 6 (assay at) [Pilankatta 2009]; 7.5 (assay at) [LeShane 2010]
pH range in Homo sapiens: 4.6-6.9 (ability of wild-type ATP7B to transport copper when exposed to 2 microM copper shown to be greater at pH 4.6 than at pH 6.9, ATP-dependent accumulation of cisplatin shown at 4.6) [Safaei 2008]
Temperature optimum in Homo sapiens: 37 °C (assay at) [Leonhardt 2009, Pilankatta 2009]; 37 °C (copper transport assay at) [Barnes 2009]; 25 °C (assay at) [LeShane 2010]
Stability in Homo sapiens: the C-terminus of ATP7B is necessary for protein stability [Hsi 2004]
Crystal structure in Homo sapiens: solution structures of ATP-free and ATP-bound N-MNK [Banci 2010]
Cloning in Homo sapiens: cloning of the 5'-end of the Wilson disease gene ATP7B [Petrukhin 1994]; construction and expression of the fusion protein of glutathione-S-transferase and Wilson-disease protein and expression in Escherichia coli [DiDonato 1999]; enzyme is expressed using pGEX-4T-2, subcloned into pGEX-6P-2 and expressed in Escherichia coli strain BL21 [DiDonato 2000]; expression of wild type and several mutants in Saccharomyces cerevisiae and CHO cells [Voskoboinik 2003]; expression in Saccharomyces cerevisiae [Lutsenko 2002]; expression of the wild type and mutant proteins in Saccharomyces cerevisiae [Voskoboinik 2001]; expression of the wild type and truncated mutants in COS-7 cells [Vanderwerf 2001]; expression in Escherichia coli as a GST fusion protein [DiDonato 2002]; expression in Escherichia coli of the N-domain fused with a chitin-binding domain, several N-domain mutants cloned using the same procedure [Morgan 2004]; expression of Menkes disease protein with an N-terminal Glu-Glu tag in Sf9 cells [Hung 2007]; expression of domain 1, 3, 4, 5 and 6 in Escherichia coli [Bunce 2006]; the enzyme is truncated by 5 of the six metal binding domains and endowed with an N-terminal histidine-tag for affinity purification. This construct is able to functionally complement a yeast strain defective in its native copper ATPase CCC2. Expression in Escherichia coli [Portmann 2005]; expression of the DNA sequence encoding MNK3, corresponding to amino acids 275-352 of ATP7A in Escherichia coli strain BL21 (DE3)pLysS. Introduction of a C-terminal expression tag including His6 to ease purification [Banci 2006]; expression of a chimeric metal bidnding sequence with the Menkes disease protein carrying the binding motif of bacterial Hg(II) binding protein MerP. This chimeric protein shows differences in structure and the dynamics of the binding site that may account for metal specificity [DeSilva 2005]; ATP7B expression in Sf9 insect cells, epitope-tagged ATP7B-HA56 variant generated and expressed in oocytes of Xenopus laevis, N-terminal and C-terminal deletions included to analyze delivery of ATP7B-HA56 from the membrane, wild-type ATP7B used as a control [Loerinczi 2008]; expression in CHO-K1 cells [Owatari 2007]; mutant variants of ATP7B expressed in protease-deficient Saccharomyces cerevisiae strain BJ2168 and in ccc2 and fet3 mutant strains lacking functional CCC2 and FET3 genes [Hsi 2008]; expression in Spodoptera frugiperda Sf-9 cells [Safaei 2008]; infection of Sf9 cells with baculoviral constructs encoding wild-type ATP7B and a mutant variant unable to transport copper [Safaei 2008]
Cloning in Homo sapiens: rescue and correction of the Cu accumulation defect by expression of wild type MNK in non-polarized BHK cells [Veldhuis 2009a]; expression of ATP7B in Spodoptera frugiperda Sf9 cell membranes via baculovirus transfection, overexpression of ATP7B in ovary cells causes increased cellular resistance to cisplatin, a chemotherapeutic agent [Leonhardt 2009]; overexpression of ATP7A and ATP7B in Me32a cells mediating resistance to bioavailable platinum analogue agents DDP and JM118, expression of ATP7A and ATP7B in the two-hydrid expression system for interaction analysis [Zhang 2009]; ATP7A and ATP7B genotyping [Yan 2008]; DNA sequence and genetic structure analysis of ATP7B from renal and hepatic tissue and comparison, recombinant ATP7B expressed in renal cells is similar to hepatic protein in size and trafficking, ATP7B lacking the exon 1 sequence shows cell-specific trafficking in polarized renal and hepatic cells, overview [Barnes 2009]; gene ATP7A, located on chromosome Xq13.1-q21, genotyping [Kennerson 2010]; gene ATP7A, genetic mapping and expression analysis of splicing variants, overview [Collins 2009]; gene ATP7B, expression in HEK-293 cells and in mesenchymal stem cells derived from bone marrow, viability of these cells is significantly enhanced after ATP7B transduction, expression analysis, overview [Sauer 2010]; expression of wild-type and mutant ATP7B ATP binding loops in ccc2-deficient Saccharomyces cerevisiae strain [Luoma 2010]; expression of mutant enzymes in MDCK cells and in CHO cells [Veldhuis 2009b]; ATP7A is located on Xq13.2-13.3, spans about 150 kb and has 23 exons, ATP7B is located on chromosome 13, spans about 80 kb and contains 21 exons, ATP7A and ATP7B expression pattern analysis, overview [La Fontaine 2010]; expression of wild-type and mutant myc-tagged ATP7Bs in COS1 cells using an adenoviral vector [Pilankatta 2009]; gene ATP7A, overexpression of His-tagged ATP7A or MNK in Escherichia coli strain BL21(DE3), overexpression of the soluble nucleotide-binding domain of MNK protein, comprising amino acids 1051-1231 [Banci 2010]; expressed in SV40-transformed Menkes-null fibroblasts [Braiterman 2011]; expressed in Sf9 insect cells [Barry 2011]
Purification in Homo sapiens: fusion protein of glutathione-S-transferase and Wilson-disease protein expressed in Escherichia coli [DiDonato 1999]; isolation of membrane vesicles from yeast expressing recombinant enzyme [Voskoboinik 2001]; purification of fusion protein by chitin affinity chromatography [Morgan 2004]; recombinantly expressed domain 1, 3, 4, 5 and 6 [Bunce 2006]; enzyme is truncated by 5 of the six metal binding domains and endowed with an N-terminal histidine-tag for affinity purification, recombinantly expressed in Escherichia coli and reconstituted into proteoliposomes [Portmann 2005]; recombinant ATP7B from Spodoptera frugiperda Sf9 cell membranes [Leonhardt 2009]; recombinant myc-tagged ATP7B is isolated from the microsomal fraction of COS-1 cell homogenates [Pilankatta 2009]; recombinant His-tagged ATP7A or MNK from Escherichia coli strain BL21(DE3) [Banci 2010]; chitin resin column chromatography [Barry 2011]
Application in Homo sapiens: medicine (the overexpression of ATP7B in hepatocellular carcinoma might be associated with unfavorable clinical outcome in patients treated with cisplantin-based chemotherapy. Analysis of ATP7B expression might be clinically relevant for the choice of therapy) [Sugeno 2004]; medicine (studies on copper deficiency during pregnancy, Menkes and Wilson disease) [Hardman 2007]; drug development (review on transport mechanisms of platinum-based antitumor agents) [Kuo 2007]; drug development (ATP7A shown to confer resistance to various anticancer agents on cancer cells, discussed as a good index of drug resistance in clinical colon cancers) [Owatari 2007]; medicine (molecular mechanisms of copper deficiency (Menkes disease) or copper overload (Wilson disease)) [de Bie 2007]; medicine (enzyme overexpression might be useful in gene therapy) [Sauer 2010]
Names used in Homo sapiens: ATP7A [Voskoboinik 2003, Voskoboinik 2002, Voskoboinik 2001, Lim 2006a, Hung 2007, Ravia 2005, Banci 2006, Hardman 2004, DeSilva 2005, Lutsenko 2007, Lutsenko 2008, Hardman 2007, Kuo 2007, Owatari 2007, Veldhuis 2009a, Ahmed 2009, Ke 2008, Zhang 2009, Barnes 2009, Collins 2009, Veldhuis 2009b, La Fontaine 2010, Banci 2010, Barry 2011]; Menkes copper P-type ATPase [Voskoboinik 2003]; Menkes protein [Voskoboinik 2003, Voskoboinik 2002, Banci 2010]; MNK [Voskoboinik 2003, Voskoboinik 2002, Voskoboinik 2001, Hung 2007, Veldhuis 2009a, Veldhuis 2009b, Banci 2010]; ATP7B [Fatemi 2002, Lutsenko 2002, Vanderwerf 2001, DiDonato 2002, Sugeno 2004, Lim 2006a, Fanni 2005, Portmann 2005, Cater 2006, Hsi 2004, Lim 2006b, Hardman 2004, Lutsenko 2007, Lutsenko 2008, Hardman 2007, Loerinczi 2008, Bartee 2007, Kuo 2007, Hernandez 2008, Hsi 2008, de Bie 2007, Safaei 2008, Braiterman 2009, Veldhuis 2009a, Ahmed 2009]; ATP7B [Leonhardt 2009, Zhang 2009, Barnes 2009, Sauer 2010, Luoma 2010, La Fontaine 2010, Pilankatta 2009, LeShane 2010, Braiterman 2011, Dmitriev 2011]; Wilson's disease copper-transporting ATPase [Fatemi 2002]; Wilson's disease protein [Lutsenko 2002, Vanderwerf 2001]; WNDP [Lutsenko 2002, Vanderwerf 2001, Morgan 2004]; Menkes copper-translocating P-type ATPase [Voskoboinik 2002, Voskoboinik 2001]; Wilson's desease protein [Morgan 2004]; Menkes copper transporting P-type ATPase [Hung 2007, Veldhuis 2009b]; Wilson protein [Bunce 2006, Achila 2006]; Wilson copper ATPase [Portmann 2005]; Wilson disease copper-transporting ATPase [Hsi 2004]; Wilson disease protein [Krajacic 2006, Loerinczi 2008, Bartee 2007, Hsi 2008, Pilankatta 2009]; Menkes copper ATPase [Ravia 2005]; Menkes disease protein [Banci 2006, DeSilva 2005]; Menkes disease protein (i.e. ATP7A, MNK) [Hardman 2004]; Wilson disease protein (i.e. ATP7B, WNK) [Hardman 2004]; MNK1 [DeSilva 2005]; Menkes copper-transporting ATPase [Hardman 2007, Owatari 2007]; MNK protein [Hardman 2007]; Wilson copper-transporting ATPase [Hardman 2007, de Bie 2007]; WND protein [Hardman 2007]; copper-ATPase [Braiterman 2009]; copper-transporting P-type [Braiterman 2009]; copper translocating P-type ATPase [Veldhuis 2009a]; copper-translocating Menkes P-type ATPase [Veldhuis 2009a]; copper-translocating Wilson P-type ATPase [Veldhuis 2009a]; MNK Cu-ATPase [Veldhuis 2009a]; WND [Veldhuis 2009a]; WND Cu-ATPase [Veldhuis 2009a]; copper-transporting P-type ATPase [Ahmed 2009, Ke 2008, La Fontaine 2010, Braiterman 2011]
Names used in Homo sapiens: Cu2+-ATPase [Ahmed 2009]; Cu-ATPase [Leonhardt 2009, Zhang 2009, Barnes 2009, LeShane 2010, Braiterman 2011]; Cu-transporting P-type ATPase [Ke 2008, La Fontaine 2010]; copper transporting ATPase [Zhang 2009]; copper-transporting ATPase [Zhang 2009, Yan 2008, LeShane 2010, Dmitriev 2011, Barry 2011]; copper transporter [Kennerson 2010, Luoma 2010]; the enzyme belongs to the P-type ATPases [Kennerson 2010]; copper ATPase [Collins 2009]; Cu-translocating P-type ATPase [Veldhuis 2009b]; ATP7A and ATP7B are members of the P1B-subfamily of the P-type ATPases [La Fontaine 2010]; Cu+-ATPase [Pilankatta 2009]; copper(I)-transporting PIB-type ATPase [Banci 2010]
KM (mM) in Homo sapiens: 0.017 ATP [Voskoboinik 2001]

References:
[Petrukhin 1994] Petrukhin, K.; Lutsenko, S.; Chernov, I.; Ross, B.M.; Kaplan, J.H.; Giliam, T.C. Characterization of the Wilson disease gene encoding a P-type copper transporting ATPase: genomic organization, alternative splicing, and structural function predictions (1994), Hum. Mol. Genet., 3, 1647-1656.
[DiDonato 1999] DiDonato,M.; Narindrasorasak, S.; Sarkar, B. Expression, purification, and metal binding characteristics of the putative copper binding domain from the Wilson disease copper transporting ATPase (ATP7B) (1999), Adv. Exp. Med. Biol., 448, 165-173.
[DiDonato 2000] DiDonato, M.; Hsu, H.F.; Narindrasorasak, S.; Que, L.; Sarkar, B. Copper-induced conformational changes in the N-terminal domain of the Wilson disease copper-transporting ATPase (2000), Biochemistry, 39, 1890-1896.
[Voskoboinik 2003] Voskoboinik, I.; Mar, J.; Camakaris, J. Mutational analysis of the Menkes copper P-type ATPase (ATP7A) (2003), Biochem. Biophys. Res. Commun., 301, 488-494.
[Fatemi 2002] Fatemi, N.; Sarkar, B. Structural and functional insights of Wilson disease copper-transporting ATPase (2002), J. Bioenerg. Biomembr., 34, 339-349.
[Lutsenko 2002] Lutsenko, S.; Efremov, R.G.; Tsivkovskii, R.; Walker, J.M. Human copper-transporting ATPase ATP7B (the Wilson's disease protein): biochemical properties and regulation (2002), J. Bioenerg. Biomembr., 34, 351-362.
[Voskoboinik 2002] Voskoboinik, I.; Camakaris, J. Menkes copper-translocating P-type ATPase (ATP7A): Biochemical and cell biology properties, and role in Menkes disease (2002), J. Bioenerg. Biomembr., 34, 363-371.
[Voskoboinik 2001] Voskoboinik, I.; Mar, J.; Strausak, D.; Camakaris, J. The regulation of catalytic activity of the Menkes copper-translocating P-type ATPase. Role of high affinity copper-binding sites (2001), J. Biol. Chem., 276, 28620-28627.
[Vanderwerf 2001] Vanderwerf, S.M.; Cooper, M.J.; Stetsenko, I.V.; Lutsenko, S. Copper specifically regulates intracellular phosphorylation of the Wilson's disease protein, a human copper-transporting ATPase (2001), J. Biol. Chem., 276, 36289-36294.
[DiDonato 2002] DiDonato, M.; Zhang, J.; Que, L.Jr.; Sarkar, B. Zinc binding to the NH2-terminal domain of the Wilson disease copper-transporting ATPase: implications for in vivo metal ion-mediated regulation of ATPase activity (2002), J. Biol. Chem., 277, 13409-13414.
[Morgan 2004] Morgan, C.T.; Tsivkovskii, R.; Kosinsky, Y.A.; Efremov, R.G.; Lutsenko, S. The distinct functional properties of the nucleotide-binding domain of ATP7B, the human copper-transporting ATPase: analysis of the Wilson disease mutations E1064A, H1069Q, R1151H, and C1104F (2004), J. Biol. Chem., 279, 36363-36371.
[Sugeno 2004] Sugeno, H.; Takebayashi, Y.; Higashimoto, M.; Ogura, Y.; Shibukawa, G.; Kanzaki, A.; Terada, K.; Sugiyama, T.; Watanabe, K.; Katoh, R.; Nitta, Y.; Fukushima, T.; Koyama, Y.; Inoue, N.; Sekikawa, K.; Ogawa, K.; Sato, Y.; Takenoshita, S. Expression of copper-transporting P-type adenosine triphosphatase (ATP7B) in human hepatocellular carcinoma (2004), Anticancer Res., 24, 1045-1048.
[Lim 2006a] Lim, C.M.; Cater, M.A.; Mercer, J.F.; La Fontaine, S. Copper-dependent interaction of glutaredoxin with the N termini of the copper-ATPases (ATP7A and ATP7B) defective in Menkes and Wilson diseases (2006), Biochem. Biophys. Res. Commun., 348, 428-436.
[Hung 2007] Hung, Y.H.; Layton, M.J.; Voskoboinik, I.; Mercer, J.F.; Camakaris, J. Purification and membrane reconstitution of catalytically active Menkes copper transporting P-type ATPase (MNK; ATP7A) (2007), Biochem. J., 401, 569-579.
[Bunce 2006] Bunce, J.; Achila, D.; Hetrick, E.; Lesley, L.; Huffman, D.L. Copper transfer studies between the N-terminal copper binding domains one and four of human Wilson protein (2006), Biochim. Biophys. Acta, 1760, 907-912.
[Fanni 2005] Fanni, D.; Pilloni, L.; Orru, S.; Coni, P.; Liguori, C.; Serra, S.; Lai, M.L.; Uccheddu, A.; Contu, L.; Van Eyken, P.; Faa, G. Expression of ATP7B in normal human liver (2005), Eur. J. Histochem., 49, 371-378.
[Portmann 2005] Portmann, R.; Solioz, M. Purification and functional reconstitution of the human Wilson copper ATPase, ATP7B (2005), FEBS Lett., 579, 3589-3595.
[Cater 2006] Cater, M.A.; La Fontaine, S.; Shield, K.; Deal, Y.; Mercer, J.F. ATP7B mediates vesicular sequestration of copper: insight into biliary copper excretion (2006), Gastroenterology, 130, 493-506.
[Hsi 2004] Hsi, G.; Cullen, L.M.; Moira Glerum, D.; Cox, D.W. Functional assessment of the carboxy-terminus of the Wilson disease copper-transporting ATPase, ATP7B (2004), Genomics, 83, 473-481.
[Krajacic 2006] Krajacic, P.; Qian, Y.; Hahn, P.; Dentchev, T.; Lukinova, N.; Dunaief, J.L. Retinal localization and copper-dependent relocalization of the Wilson and Menkes disease proteins (2006), Invest. Ophthalmol. Vis. Sci., 47, 3129-3134.
[Ravia 2005] Ravia, J.J.; Stephen, R.M.; Ghishan, F.K.; Collins, J.F. Menkes copper ATPase (Atp7a) is a novel metal-responsive gene in rat duodenum, and immunoreactive protein is present on brush-border and basolateral membrane domains (2005), J. Biol. Chem., 280, 36221-36227.
[Lim 2006b] Lim, C.M.; Cater, M.A.; Mercer, J.F.; La Fontaine, S. Copper-dependent interaction of dynactin subunit p62 with the N terminus of ATP7B but not ATP7A (2006), J. Biol. Chem., 281, 14006-14014.
[Banci 2006] Banci, L.; Bertini, I.; Cantini, F.; DellaMalva, N.; Herrmann, T.; Rosato, A.; Wüthrich, K. Solution structure and intermolecular interactions of the third metal-binding domain of ATP7A, the Menkes disease protein (2006), J. Biol. Chem., 281, 29141-29147.
[Hardman 2004] Hardman, B.; Manuelpillai, U.; Wallace, E.M.; van de Waasenburg, S.; Cater, M.; Mercer, J.F.; Ackland, M.L. Expression and localization of menkes and Wilson copper transporting ATPases in human placenta (2004), Placenta, 25, 512-517.
[Achila 2006] Achila, D.; Banci, L.; Bertini, I.; Bunce, J.; Ciofi-Baffoni, S.; Huffman, D.L. Structure of human Wilson protein domains 5 and 6 and their interplay with domain 4 and the copper chaperone HAH1 in copper uptake (2006), Proc. Natl. Acad. Sci. USA, 103, 5729-5734.
[DeSilva 2005] DeSilva, T.M.; Veglia, G.; Opella, S.J. Solution structures of the reduced and Cu(I) bound forms of the first metal binding sequence of ATP7A associated with Menkes disease (2005), Proteins, 61, 1038-1049.
[Lutsenko 2007] Lutsenko, S.; LeShane, E.S.; Shinde, U. Biochemical basis of regulation of human copper-transporting ATPases (2007), Arch. Biochem. Biophys., 463, 134-148.
[Lutsenko 2008] Lutsenko, S.; Gupta, A.; Burkhead, J.L.; Zuzel, V. Cellular multitasking: The dual role of human Cu-ATPases in cofactor delivery and intracellular copper balance (2008), Arch. Biochem. Biophys., 476, 22-32.
[Hardman 2007] Hardman, B.; Michalczyk, A.; Greenough, M.; Camakaris, J.; Mercer, J.F.; Ackland, M.L. Hormonal regulation of the Menkes and Wilson copper-transporting ATPases in human placental Jeg-3 cells (2007), Biochem. J., 402, 241-250.
[Loerinczi 2008] Loerinczi, E.; Tsivkovskii, R.; Haase, W.; Bamberg, E.; Lutsenko, S.; Friedrich, T. Delivery of the Cu-transporting ATPase ATP7B to the plasma membrane in Xenopus oocytes (2008), Biochim. Biophys. Acta, 1778, 896-906.
[Bartee 2007] Bartee, M.Y.; Lutsenko, S. Hepatic copper-transporting ATPase ATP7B: function and inactivation at the molecular and cellular level (2007), Biometals, 20, 627-637.
[Kuo 2007] Kuo, M.T.; Chen, H.H.; Song, I.S.; Savaraj, N.; Ishikawa, T. The roles of copper transporters in cisplatin resistance (2007), Cancer Metastasis Rev., 26, 71-83.
[Owatari 2007] Owatari, S.; Akune, S.; Komatsu, M.; Ikeda, R.; Firth, S.D.; Che, X.F.; Yamamoto, M.; Tsujikawa, K.; Kitazono, M.; Ishizawa, T.; Takeuchi, T.; Aikou, T.; Mercer, J.F.; Akiyama, S.; Furukawa, T. Copper-transporting P-type ATPase, ATP7A, confers multidrug resistance and its expression is related to resistance to SN-38 in clinical colon cancer (2007), Cancer Res., 67, 4860-4868.
[Hernandez 2008] Hernandez, S.; Tsuchiya, Y.; Garcia-Ruiz, J.P.; Lalioti, V.; Nielsen, S.; Cassio, D.; Sandoval, I.V. ATP7B copper-regulated traffic and association with the tight junctions: copper excretion into the bile (2008), Gastroenterology, 134, 1215-1223.
[Hsi 2008] Hsi, G.; Cullen, L.M.; Macintyre, G.; Chen, M.M.; Glerum, D.M.; Cox, D.W. Sequence variation in the ATP-binding domain of the Wilson disease transporter, ATP7B, affects copper transport in a yeast model system (2008), Hum. Mutat., 29, 491-501.
[de Bie 2007] de Bie, P.; Muller, P.; Wijmenga, C.; Klomp, L.W. Molecular pathogenesis of Wilson and Menkes disease: correlation of mutations with molecular defects and disease phenotypes (2007), J. Med. Genet., 44, 673-688.
[Safaei 2008] Safaei, R.; Otani, S.; Larson, B.J.; Rasmussen, M.L.; Howell, S.B. Transport of cisplatin by the copper efflux transporter ATP7B (2008), Mol. Pharmacol., 73, 461-468.
[Braiterman 2009] Braiterman, L.; Nyasae, L.; Guo, Y.; Bustos, R.; Lutsenko, S.; Hubbard, A. Apical targeting and Golgi retention signals reside within a 9-amino acid sequence in the copper-ATPase, ATP7B (2009), Am. J. Physiol. Gastrointest. Liver Physiol., 296, G433-G444.
[Veldhuis 2009a] Veldhuis, N.A.; Gaeth, A.P.; Pearson, R.B.; Gabriel, K.; Camakaris, J. The multi-layered regulation of copper translocating P-type ATPases (2009), Biometals, 22, 177-190.
[Ahmed 2009] Ahmed, Z.; Deyama, Y.; Yoshimura, Y.; Suzuki, K. Cisplatin sensitivity of oral squamous carcinoma cells is regulated by Na+,K+-ATPase activity rather than copper-transporting P-type ATPases, ATP7A and ATP7B (2009), Cancer Chemother. Pharmacol., 63, 643-650.
[Leonhardt 2009] Leonhardt, K.; Gebhardt, R.; Moessner, J.; Lutsenko, S.; Huster, D. Functional interactions of Cu-ATPase ATP7B with cisplatin and the role of ATP7B in the resistance of cells to the drug (2009), J. Biol. Chem., 284, 7793-7802.
[Ke 2008] Ke, B.X.; Llanos, R.M.; Mercer, J.F. ATP7A transgenic and nontransgenic mice are resistant to high copper exposure (2008), J. Nutr., 138, 693-697.
[Zhang 2009] Zhang, Y.; Li, M.; Yao, Q.; Chen, C. Roles and mechanisms of copper transporting ATPases in cancer pathogenesis (2009), Med. Sci. Monit., 15, RA1-RA5.
[Yan 2008] Yan, S.; Wu, G. Quantitative relationship between mutated amino-acid sequence of human copper-transporting ATPases and their related diseases (2008), Mol. Divers., 12, 119-129.
[Barnes 2009] Barnes, N.; Bartee, M.Y.; Braiterman, L.; Gupta, A.; Ustiyan, V.; Zuzel, V.; Kaplan, J.H.; Hubbard, A.L.; Lutsenko, S. Cell-specific trafficking suggests a new role for renal ATP7B in the intracellular copper storage (2009), Traffic, 10, 767-779.
[Kennerson 2010] Kennerson, M.L.; Nicholson, G.A.; Kaler, S.G.; Kowalski, B.; Mercer, J.F.; Tang, J.; Llanos, R.M.; Chu, S.; Takata, R.I.; Speck-Martins, C.E.; Baets, J.; Almeida-Souza, L.; Fischer, D.; Timmerman, V.; Taylor, P.E.; Scherer, S.S.; Ferguson, T.A.; Bird, T.D.; De Jonghe, P.; Feely, S.M.; Shy, M.E.; Garbern, J.Y. Missense mutations in the copper transporter gene ATP7A cause X-linked distal hereditary motor neuropathy (2010), Am. J. Hum. Genet., 86, 343-352.
[Collins 2009] Collins, J.F.; Hua, P.; Lu, Y.; Ranganathan, P.N. Alternative splicing of the Menkes copper Atpase (Atp7a) transcript in the rat intestinal epithelium (2009), Am. J. Physiol. Gastrointest. Liver Physiol., 297, G695-G707.
[Sauer 2010] Sauer, V.; Siaj, R.; Todorov, T.; Zibert, A.; Schmidt, H.H. Overexpressed ATP7B protects mesenchymal stem cells from toxic copper (2010), Biochem. Biophys. Res. Commun., 395, 307-311.
[Banci 2009] Banci, L.; Bertini, I.; Cantini, F.; Migliardi, M.; Natile, G.; Nushi, F.; Rosato, A. Solution structures of the actuator domain of ATP7A and ATP7B, the Menkes and Wilson disease proteins (2009), Biochemistry, 48, 7849-7855.
[Luoma 2010] Luoma, L.M.; Deeb, T.M.; Macintyre, G.; Cox, D.W. Functional analysis of mutations in the ATP loop of the Wilson disease copper transporter, ATP7B (2010), Hum. Mutat., 31, 569-577.
[Veldhuis 2009b] Veldhuis, N.A.; Valova, V.A.; Gaeth, A.P.; Palstra, N.; Hannan, K.M.; Michell, B.J.; Kelly, L.E.; Jennings, I.; Kemp, B.E.; Pearson, R.B.; Robinson, P.J.; Camakaris, J. Phosphorylation regulates copper-responsive trafficking of the Menkes copper transporting P-type ATPase (2009), Int. J. Biochem. Cell Biol., 41, 2403-2412.
[La Fontaine 2010] La Fontaine, S.; Ackland, M.L.; Mercer, J.F. Mammalian copper-transporting P-type ATPases, ATP7A and ATP7B: emerging roles (2010), Int. J. Biochem. Cell Biol., 42, 206-209.
[Pilankatta 2009] Pilankatta, R.; Lewis, D.; Adams, C.M.; Inesi, G. High yield heterologous expression of wild-type and mutant Cu+-ATPase (ATP7B, Wilson disease protein) for functional characterization of catalytic activity and serine residues undergoing copper-dependent phosphorylation (2009), J. Biol. Chem., 284, 21307-21316.
[Banci 2010] Banci, L.; Bertini, I.; Cantini, F.; Inagaki, S.; Migliardi, M.; Rosato, A. The binding mode of ATP revealed by the solution structure of the N-domain of human ATP7A (2010), J. Biol. Chem., 285, 2537-2544.
[LeShane 2010] LeShane, E.S.; Shinde, U.; Walker, J.M.; Barry, A.N.; Blackburn, N.J.; Ralle, M.; Lutsenko, S. Interactions between copper-binding sites determine the redox status and conformation of the regulatory N-terminal domain of ATP7B (2010), J. Biol. Chem., 285, 6327-6336.
[Braiterman 2011] Braiterman, L.; Nyasae, L.; Leves, F.; Hubbard, A.L. Critical roles for the COOH terminus of the Cu-ATPase ATP7B in protein stability, trans-Golgi network retention, copper sensing, and retrograde trafficking (2011), Am. J. Physiol. Gastrointest. Liver Physiol., 301, G69-G81.
[Dmitriev 2011] Dmitriev, O.Y.; Bhattacharjee, A.; Nokhrin, S.; Uhlemann, E.M.; Lutsenko, S. Difference in stability of the N-domain underlies distinct intracellular properties of the E1064A and H1069Q mutants of copper-transporting ATPase ATP7B (2011), J. Biol. Chem., 286, 16355-16362.
[Barry 2011] Barry, A.N.; Otoikhian, A.; Bhatt, S.; Shinde, U.; Tsivkovskii, R.; Blackburn, N.J.; Lutsenko, S. The lumenal loop Met672-Pro707 of copper-transporting ATPase ATP7A binds metals and facilitates copper release from the intramembrane sites (2011), J. Biol. Chem., 286, 26585-26594.